Regulated entity: prostaglandin E2
Type: small molecule
Organism: Homo sapiens
Identifier: CHEBI:15551

Curated causal relations that act on it:
PTGS2 (Prostaglandin G/H synthase 2) up-regulates the quantity of prostaglandin E2 (small molecule) by binding.
  Evidence (PMID 33275396; Homo sapiens, peripheral blood): Prostaglandin E2 (PGE2) is an end-product of the cyclooxygenase (COX)-2 pathway that has been reported to promote cell survival, cell growth, migration, invasion and angiogenesis

PTGES (Prostaglandin E synthase) up-regulates the quantity of prostaglandin E2 (small molecule) by chemical modification.
  Evidence (PMID 21983014; Homo sapiens): The mPGES-1, one of three PGE2 synthases, is barely basally expressed, but is inducible by different stimuli and frequently co-expressed with COX-2. COX-2, mPGES-1 and PGE2 are enhanced during pain, inflammatory processes and in several cancer cells

arachidonic acid (small molecule) up-regulates the quantity of prostaglandin E2 (small molecule) as its precursor.
  Evidence (PMID 36571200; Gallus gallus, egg): Among the variety of regulatory factors regulating cardiac tube looping and cardiac patterning, a key molecule is COX-2, an inducible isoform of cyclooxygenase that catalyzes the formation of PGE2 from arachidonic acid